Riboflavin biosynthesis in Staphylococcus aureus (strain USA300 / TCH1516)

Class: Cofactor biosynthesis

Sub-pathway: riboflavin from 2-hydroxy-3-oxobutyl phosphate and 5-amino-6-(D-ribitylamino)uracil
Step 1 of 2: 6,7-dimethyl-8-ribityllumazine synthase, gene ribH (USA300HOU_1757), UniProt A8Z4J3, EC 2.5.1.78
  (2S)-2-hydroxy-3-oxobutyl phosphate + 5-amino-6-(D-ribitylamino)uracil = 6,7-dimethyl-8-(1-D-ribityl)lumazine + phosphate + 2 H2O + H(+) [RHEA:26152]
  Function: Catalyzes the formation of 6,7-dimethyl-8-ribityllumazine by condensation of 5-amino-6-(D-ribitylamino)uracil with 3,4-dihydroxy-2-butanone 4-phosphate. This is the penultimate step in the biosynthesis of riboflavin.
  Evidence for the pathway: by sequence model
